Functional roles, each with the reactions it catalyses.

Ferrochelatase, protoheme ferro-lyase (EC 4.99.1.1)
  Protoporphyrin + Fe+2 <=> Heme + 2 H+ (rxn00224)
Citrate synthase (si) (EC 2.3.3.1)
  CoA + H+ + Citrate <=> H2O + Acetyl-CoA + Oxaloacetate (rxn00256)
Aconitate hydratase (EC 4.2.1.3)
  Citrate <=> Isocitrate (rxn00973)
  Citrate <=> H2O + cis-Aconitate (rxn00974)
  Isocitrate <=> H2O + cis-Aconitate (rxn01388)
Cytochrome c-type biogenesis protein DsbD, protein-disulfide reductase (EC 1.8.1.8)
  NADP + Protein dithiol <=> NADPH + H+ + Protein disulfide (rxn06526)

These steps belong to the SEED subsystem Biogenesis of c-type cytochromes.
Class: Respiration